YNCQ0019W (SGD:S000007322)
GO-CAM causal activity model. Organism: Saccharomyces cerevisiae S288C.

Annotated activities:
- YNCQ0019W acts in mitochondrial translational elongation [curator inference: PMID 9023104]
- YNCQ0019W has triplet codon-amino acid adaptor activity [match to sequence model: PMID 9023104]
Other statements:
- YNCQ0019W (located in mitochondrion) [curator inference: PMID 9023104]